Regulon: glnG regulon
Species: Escherichia coli str. K-12 substr. MG1655
Database: Abasy Atlas
Regulator gene: b3868, DNA-binding transcriptional dual regulator NtrC

Activated targets (44):
- rutE (b1008), predicted malonic semialdehyde reductase: weak evidence
- astA (b1747), arginine succinyltransferase: strong evidence
- astB (b1745), N-succinylarginine dihydrolase: strong evidence
- astC (b1748), succinylornithine transaminase: strong evidence
- astD (b1746), aldehyde dehydrogenase: strong evidence
- astE (b1744), succinylglutamate desuccinylase: strong evidence
- cbl (b1987), Cbl DNA-binding transcriptional activator: strong evidence
- rutC (b1010), predicted aminoacrylate peracid reductase: weak evidence
- rseB (b2571): strong evidence
- rutA (b1012), pyrimidine oxygenase: weak evidence
- hisP (b2306), lysine / arginine / ornithine ABC transporter / histidine ABC transporter - ATP binding subunit: weak evidence
- hisQ (b2308), lysine / arginine / ornithine ABC transporter / histidine ABC transporter - membrane subunit: weak evidence
- potI (b0857), putrescine ABC transporter - membrane subunit: strong evidence
- potH (b0856), putrescine ABC transporter - membrane subunit: strong evidence
- potG (b0855), putrescine ABC transporter - ATP binding subunit: strong evidence
- potF (b0854), putrescine ABC transporter - periplasmic binding protein: strong evidence
- relA (b2784), GDP pyrophosphokinase/GTP pyrophosphokinase: strong evidence
- rseA (b2572), anti-sigma factor: strong evidence
- rseD, rpoE leader peptide: strong evidence
- glnK (b0450), GlnK: weak evidence
- nac (b1988), Nac DNA-binding transcriptional dual regulator: weak evidence
- yeaG (b1783), protein kinase: strong evidence
- ddpX (b1488), D-Ala-D-Ala dipeptidase: weak evidence
- yeaH (b1784), conserved protein: strong evidence
- rseC (b2570), SoxR and σE factor regulatory protein RseC: strong evidence
- hisM (b2307), lysine/arginine/ornithine ABC transporter / histidine ABC transporter - membrane subunit: weak evidence
- ddpD (b1484), YddP: weak evidence
- ddpA (b1487), YddS: weak evidence
- ddpB (b1486), YddR: weak evidence
- ddpC (b1485), YddQ: weak evidence
- yhdW (b3268), YhdW: weak evidence
- hisJ (b2309), histidine ABC transporter - periplasmic binding protein: weak evidence
- rpoE (b2573), RNA polymerase, sigma 24 (sigma E) factor: strong evidence
- yhdZ (b3271), YhdZ: weak evidence
- yhdY (b3270), YhdY: weak evidence
- yhdX (b3269), YhdX: weak evidence
- amtB (b0451), AmtB: weak evidence
- ddpF (b1483), YddO: weak evidence
- rutD (b1009), predicted aminoacrylate hydrolase: weak evidence
- rutB (b1011), peroxyureidoacrylate / ureidoacrylate amido hydrolase: weak evidence
- argT (b2310), lysine / arginine / ornithine ABC transporter - periplasmic binding protein: weak evidence
- patA (b3073), putrescine aminotransferase: weak evidence
- rutG (b1006), uracil:H+ symporter RutG: weak evidence
- rutF (b1007), flavin reductase: weak evidence

Targets with both effects (6):
- glnH (b0811), glutamine ABC transporter - periplasmic binding protein: strong evidence
- glnL (b3869), NtrB: strong evidence
- glnA (b3870), GlnA: strong evidence
- glnG (b3868), NtrC transcriptional dual regulator: strong evidence
- glnQ (b0809), glutamine ABC transporter - ATP binding subunit: strong evidence
- glnP (b0810), glutamine ABC transporter - membrane subunit: strong evidence
